Type: synthetic organic

Targets:
1. CB1 receptor [Cnr1] (antagonist, selective; pKi 8.1; rat; PMID 10052983)
2. GPR18 [GPR18] (agonist, partial agonist; pEC50 4.0; human; PMID 21595653)
3. GPR55 [GPR55] (agonist, selective; pEC50 5.0-7.4; human; PMID 17876302, 20136841, 19723626)

Ligand: AM251